Proposed model of adenine-activated-hepcidin axis Adenine induces activation of cAMP/PKA signaling pathway, which in trun stimulates the activation of both SMAD1/5/8 pathways resulting in transcritional activation of hepcidin gene expression
Adenine alleviates iron overload by cAMP/PKA mediated hepatic hepcidin in mice. Yingqi Zhang, et al. J Cell Physiol. ;233(9):7268-7278. PMC7754534, F6

Candidate Homo sapiens genes, from OCR of the figure and alias matching: SMAD1, SMAD4, HAMP
